Two_Clusters_200nm_channels_sim-9 (Virtual Cell model, repository ChrisAlexNorman/SynaSim)

cloned from 'Two Clusters Master' owned by user cnorman
cloned from 'Model 2 - two clusters' owned by user Mendonca_et_al_2022
cloned from 'Model 2 - two clusters' owned by user SnFr_project1
cloned from 'Nat_Comm_project' owned by user virtual_synapse
cloned from 'CaM_project_11' owned by user yuliatimka_1_001
cloned from 'CaM_project_7' owned by user Volynski_1_001
cloned from 'CaM_project_6' owned by user yuliatimka_1_001
cloned from 'PCD_004_Gauss_pump1' owned by user Volynski_1_001
cloned from 'PCD_003_NL_pump1' owned by user yuliatimka_1_001
cloned from 'PCD_003_NL_pump1' owned by user Volynski_1_001
cloned from 'PCD_001' owned by user Volynski
cloned from '!Test model 1' owned by user yuliatimka

Compartments: extracellular; cytosol; Membrane

Species
- CaNrCaNrCaCrCaCr [cytosol]: initial (5.41E-9 * CaM1_initial)
- CaEnB2 [cytosol]: initial 16.551
- CaNrCaNrCaCtCr [cytosol]: initial (5.63E-8 * CaM1_initial)
- ATPCa [cytosol]: initial 0.014
- CaEnB1 [cytosol]: initial 10.304
- EnB2 [cytosol]: initial 78.449
- NtNtCtCt [cytosol]: initial (0.996 * CaM1_initial)
- CaNtNrCtCt [cytosol]: initial (4.79E-4 * CaM1_initial)
- NtNtCaCtCr [cytosol]: initial (0.00322 * CaM1_initial)
- pump [Membrane]: initial (z < 0.415)
- NtNtCaCrCaCr [cytosol]: initial (3.09E-4 * CaM1_initial)
- ATP [cytosol]: initial 57.986
- Ca [cytosol]: initial 0.05
- CaNrCaNrCtCt [cytosol]: initial (1.74E-5 * CaM1_initial)
- CaNtNrCaCrCaCr [cytosol]: initial (1.49E-7 * CaM1_initial)
- CaNtNrCaCtCr [cytosol]: initial (1.55E-6 * CaM1_initial)
- EnB1 [cytosol]: initial 84.696
- Ca_extracellular [extracellular]: initial 0
- ntntctct [cytosol]: initial ((0.996 * (((x ^ 2.0) + (y ^ 2.0) + (z ^ 2.0)) >= 0.0841) * (z < 0.245) * mem1 * CaM2_initial) + (0.996 * (z >= 0.245) * mem2 * CaM2_initial))
- Cantnrctct [cytosol]: initial ((4.79E-4 * (((x ^ 2.0) + (y ^ 2.0) + (z ^ 2.0)) >= 0.0841) * (z < 0.245) * mem1 * CaM2_initial) + (4.79E-4 * (z >= 0.245) * mem2 * CaM2_initial))
- ntntCactcr [cytosol]: initial ((0.00322 * (((x ^ 2.0) + (y ^ 2.0) + (z ^ 2.0)) >= 0.0841) * (z < 0.245) * mem1 * CaM2_initial) + (0.00322 * (z >= 0.245) * mem2 * CaM2_initial))
- CanrCanrctct [cytosol]: initial ((1.74E-5 * (((x ^ 2.0) + (y ^ 2.0) + (z ^ 2.0)) >= 0.0841) * (z < 0.245) * mem1 * CaM2_initial) + (1.74E-5 * (z >= 0.245) * mem2 * CaM2_initial))
- CantnrCactcr [cytosol]: initial ((1.55E-6 * (((x ^ 2.0) + (y ^ 2.0) + (z ^ 2.0)) >= 0.0841) * (z < 0.245) * mem1 * CaM2_initial) + (1.55E-6 * (z >= 0.245) * mem2 * CaM2_initial))
- ntntCacrCacr [cytosol]: initial ((3.09E-4 * (((x ^ 2.0) + (y ^ 2.0) + (z ^ 2.0)) >= 0.0841) * (z < 0.245) * mem1 * CaM2_initial) + (3.09E-4 * (z >= 0.245) * mem2 * CaM2_initial))
- CanrCanrCactcr [cytosol]: initial ((5.63E-8 * (((x ^ 2.0) + (y ^ 2.0) + (z ^ 2.0)) >= 0.0841) * (z < 0.245) * mem1 * CaM2_initial) + (5.63E-8 * (z >= 0.245) * mem2 * CaM2_initial))
- CantnrCacrCacr [cytosol]: initial ((1.49E-7 * (((x ^ 2.0) + (y ^ 2.0) + (z ^ 2.0)) >= 0.0841) * (z < 0.245) * mem1 * CaM2_initial) + (1.49E-7 * (z >= 0.245) * mem2 * CaM2_initial))
- CanrCanrCacrCacr [cytosol]: initial ((5.41E-9 * (((x ^ 2.0) + (y ^ 2.0) + (z ^ 2.0)) >= 0.0841) * (z < 0.245) * mem1 * CaM2_initial) + (5.41E-9 * mem2 * CaM2_initial * (z >= 0.245)))
- CaChC1PQ1_Membrane [Membrane]: initial ((x >= (xC1PQ1 - (0.5 * dC1PQ1))) * (x <= (xC1PQ1 + (0.5 * dC1PQ1))) * (y >= (yC1PQ1 - (0.5 * dC1PQ1))) * (y <= (yC1PQ1 + (0.5 * dC1PQ1))) * (z >= 0.42))
- CaChC1PQ2_Membrane [Membrane]: initial ((x >= (xC1PQ2 - (0.5 * dC1PQ2))) * (x <= (xC1PQ2 + (0.5 * dC1PQ2))) * (y >= (yC1PQ2 - (0.5 * dC1PQ2))) * (y <= (yC1PQ2 + (0.5 * dC1PQ2))) * (z >= 0.42))
- CaChC1PQ3_Membrane [Membrane]: initial ((x >= (xC1PQ3 - (0.5 * dC1PQ3))) * (x <= (xC1PQ3 + (0.5 * dC1PQ3))) * (y >= (yC1PQ3 - (0.5 * dC1PQ3))) * (y <= (yC1PQ3 + (0.5 * dC1PQ3))) * (z >= 0.42))
- CaChC1PQ4_Membrane [Membrane]: initial ((x >= (xC1PQ4 - (0.5 * dC1PQ4))) * (x <= (xC1PQ4 + (0.5 * dC1PQ4))) * (y >= (yC1PQ4 - (0.5 * dC1PQ4))) * (y <= (yC1PQ4 + (0.5 * dC1PQ4))) * (z >= 0.42))
- CaChC1PQ6_Membrane [Membrane]: initial ((x >= (xC1PQ6 - (0.5 * dC1PQ6))) * (x <= (xC1PQ6 + (0.5 * dC1PQ6))) * (y >= (yC1PQ6 - (0.5 * dC1PQ6))) * (y <= (yC1PQ6 + (0.5 * dC1PQ6))) * (z >= 0.42))
- CaChC1PQ5_Membrane [Membrane]: initial ((x >= (xC1PQ5 - (0.5 * dC1PQ5))) * (x <= (xC1PQ5 + (0.5 * dC1PQ5))) * (y >= (yC1PQ5 - (0.5 * dC1PQ5))) * (y <= (yC1PQ5 + (0.5 * dC1PQ5))) * (z >= 0.42))
- CaChC1PQ7_Membrane [Membrane]: initial ((x >= (xC1PQ7 - (0.5 * dC1PQ7))) * (x <= (xC1PQ7 + (0.5 * dC1PQ7))) * (y >= (yC1PQ7 - (0.5 * dC1PQ7))) * (y <= (yC1PQ7 + (0.5 * dC1PQ7))) * (z >= 0.42))
- CaChC1N1_Membrane [Membrane]: initial ((x >= (xC1N1 - (0.5 * dC1N1))) * (x <= (xC1N1 + (0.5 * dC1N1))) * (y >= (yC1N1 - (0.5 * dC1N1))) * (y <= (yC1N1 + (0.5 * dC1N1))) * (z >= 0.42))
- CaChC1N5_Membrane [Membrane]: initial ((x >= (xC1N5 - (0.5 * dC1N5))) * (x <= (xC1N5 + (0.5 * dC1N5))) * (y >= (yC1N5 - (0.5 * dC1N5))) * (y <= (yC1N5 + (0.5 * dC1N5))) * (z >= 0.42))
- CaChC1R1_Membrane [Membrane]: initial ((x >= (xC1R1 - (0.5 * dC1R1))) * (x <= (xC1R1 + (0.5 * dC1R1))) * (y >= (yC1R1 - (0.5 * dC1R1))) * (y <= (yC1R1 + (0.5 * dC1R1))) * (z >= 0.42))
- CaChC1N2_Membrane [Membrane]: initial ((x >= (xC1N2 - (0.5 * dC1N2))) * (x <= (xC1N2 + (0.5 * dC1N2))) * (y >= (yC1N2 - (0.5 * dC1N2))) * (y <= (yC1N2 + (0.5 * dC1N2))) * (z >= 0.42))
- CaChC1N8_Membrane [Membrane]: initial ((x >= (xC1N8 - (0.5 * dC1N8))) * (x <= (xC1N8 + (0.5 * dC1N8))) * (y >= (yC1N8 - (0.5 * dC1N8))) * (y <= (yC1N8 + (0.5 * dC1N8))) * (z >= 0.42))
- CaChC1N7_Membrane [Membrane]: initial ((x >= (xC1N7 - (0.5 * dC1N7))) * (x <= (xC1N7 + (0.5 * dC1N7))) * (y >= (yC1N7 - (0.5 * dC1N7))) * (y <= (yC1N7 + (0.5 * dC1N7))) * (z >= 0.42))
- CaChC1N4_Membrane [Membrane]: initial ((x >= (xC1N4 - (0.5 * dC1N4))) * (x <= (xC1N4 + (0.5 * dC1N4))) * (y >= (yC1N4 - (0.5 * dC1N4))) * (y <= (yC1N4 + (0.5 * dC1N4))) * (z >= 0.42))
- CaChC1N6_Membrane [Membrane]: initial ((x >= (xC1N6 - (0.5 * dC1N6))) * (x <= (xC1N6 + (0.5 * dC1N6))) * (y >= (yC1N6 - (0.5 * dC1N6))) * (y <= (yC1N6 + (0.5 * dC1N6))) * (z >= 0.42))
- CaChC1N3_Membrane [Membrane]: initial ((x >= (xC1N3 - (0.5 * dC1N3))) * (x <= (xC1N3 + (0.5 * dC1N3))) * (y >= (yC1N3 - (0.5 * dC1N3))) * (y <= (yC1N3 + (0.5 * dC1N3))) * (z >= 0.42))
- CaChC2N3_Membrane [Membrane]: initial ((x >= (xC2N3 - (0.5 * dC2N3))) * (x <= (xC2N3 + (0.5 * dC2N3))) * (y >= (yC2N3 - (0.5 * dC2N3))) * (y <= (yC2N3 + (0.5 * dC2N3))) * (z >= 0.42))
- CaChC2N1_Membrane [Membrane]: initial ((x >= (xC2N1 - (0.5 * dC2N1))) * (x <= (xC2N1 + (0.5 * dC2N1))) * (y >= (yC2N1 - (0.5 * dC2N1))) * (y <= (yC2N1 + (0.5 * dC2N1))) * (z >= 0.42))
- CaChC2N8_Membrane [Membrane]: initial ((x >= (xC2N8 - (0.5 * dC2N8))) * (x <= (xC2N8 + (0.5 * dC2N8))) * (y >= (yC2N8 - (0.5 * dC2N8))) * (y <= (yC2N8 + (0.5 * dC2N8))) * (z >= 0.42))
- CaChC2N7_Membrane [Membrane]: initial ((x >= (xC2N7 - (0.5 * dC2N7))) * (x <= (xC2N7 + (0.5 * dC2N7))) * (y >= (yC2N7 - (0.5 * dC2N7))) * (y <= (yC2N7 + (0.5 * dC2N7))) * (z >= 0.42))
- CaChC2N4_Membrane [Membrane]: initial ((x >= (xC2N4 - (0.5 * dC2N4))) * (x <= (xC2N4 + (0.5 * dC2N4))) * (y >= (yC2N4 - (0.5 * dC2N4))) * (y <= (yC2N4 + (0.5 * dC2N4))) * (z >= 0.42))
- CaChC2PQ7_Membrane [Membrane]: initial ((x >= (xC2PQ7 - (0.5 * dC2PQ7))) * (x <= (xC2PQ7 + (0.5 * dC2PQ7))) * (y >= (yC2PQ7 - (0.5 * dC2PQ7))) * (y <= (yC2PQ7 + (0.5 * dC2PQ7))) * (z >= 0.42))
- CaChC2N5_Membrane [Membrane]: initial ((x >= (xC2N5 - (0.5 * dC2N5))) * (x <= (xC2N5 + (0.5 * dC2N5))) * (y >= (yC2N5 - (0.5 * dC2N5))) * (y <= (yC2N5 + (0.5 * dC2N5))) * (z >= 0.42))
- CaChC2PQ5_Membrane [Membrane]: initial ((x >= (xC2PQ5 - (0.5 * dC2PQ5))) * (x <= (xC2PQ5 + (0.5 * dC2PQ5))) * (y >= (yC2PQ5 - (0.5 * dC2PQ5))) * (y <= (yC2PQ5 + (0.5 * dC2PQ5))) * (z >= 0.42))
- CaChC2N2_Membrane [Membrane]: initial ((x >= (xC2N2 - (0.5 * dC2N2))) * (x <= (xC2N2 + (0.5 * dC2N2))) * (y >= (yC2N2 - (0.5 * dC2N2))) * (y <= (yC2N2 + (0.5 * dC2N2))) * (z >= 0.42))
- CaChC2PQ2_Membrane [Membrane]: initial ((x >= (xC2PQ2 - (0.5 * dC2PQ2))) * (x <= (xC2PQ2 + (0.5 * dC2PQ2))) * (y >= (yC2PQ2 - (0.5 * dC2PQ2))) * (y <= (yC2PQ2 + (0.5 * dC2PQ2))) * (z >= 0.42))
- CaChC2PQ3_Membrane [Membrane]: initial ((x >= (xC2PQ3 - (0.5 * dC2PQ3))) * (x <= (xC2PQ3 + (0.5 * dC2PQ3))) * (y >= (yC2PQ3 - (0.5 * dC2PQ3))) * (y <= (yC2PQ3 + (0.5 * dC2PQ3))) * (z >= 0.42))
- CaChC2PQ1_Membrane [Membrane]: initial ((x >= (xC2PQ1 - (0.5 * dC2PQ1))) * (x <= (xC2PQ1 + (0.5 * dC2PQ1))) * (y >= (yC2PQ1 - (0.5 * dC2PQ1))) * (y <= (yC2PQ1 + (0.5 * dC2PQ1))) * (z >= 0.42))
- CaChC2PQ4_Membrane [Membrane]: initial ((x >= (xC2PQ4 - (0.5 * dC2PQ4))) * (x <= (xC2PQ4 + (0.5 * dC2PQ4))) * (y >= (yC2PQ4 - (0.5 * dC2PQ4))) * (y <= (yC2PQ4 + (0.5 * dC2PQ4))) * (z >= 0.42))
- CaChC2R1_Membrane [Membrane]: initial ((x >= (xC2R1 - (0.5 * dC2R1))) * (x <= (xC2R1 + (0.5 * dC2R1))) * (y >= (yC2R1 - (0.5 * dC2R1))) * (y <= (yC2R1 + (0.5 * dC2R1))) * (z >= 0.42))
- CaChC2PQ6_Membrane [Membrane]: initial ((x >= (xC2PQ6 - (0.5 * dC2PQ6))) * (x <= (xC2PQ6 + (0.5 * dC2PQ6))) * (y >= (yC2PQ6 - (0.5 * dC2PQ6))) * (y <= (yC2PQ6 + (0.5 * dC2PQ6))) * (z >= 0.42))
- CaChC2N6_Membrane [Membrane]: initial ((x >= (xC2N6 - (0.5 * dC2N6))) * (x <= (xC2N6 + (0.5 * dC2N6))) * (y >= (yC2N6 - (0.5 * dC2N6))) * (y <= (yC2N6 + (0.5 * dC2N6))) * (z >= 0.42))

Reactions
1. EnB2 reaction: EnB2 [cytosol] + Ca [cytosol] <=> CaEnB2 [cytosol]
   rate = (((Kf * EnB2) * Ca) - (Kr * CaEnB2))
   with Kf = 11 s-1.uM-1, Kr = 2.607 s-1
   in cytosol
2. (ddd): CaNtNrCaCtCr [cytosol] + Ca [cytosol] <=> CaNtNrCaCrCaCr [cytosol]
   rate = (((Kf * CaNtNrCaCtCr) * Ca) - (Kr * CaNtNrCaCrCaCr))
   with Kf = 25 s-1.uM-1, Kr = 13 s-1
   in cytosol
3. (aaa): NtNtCaCrCaCr [cytosol] + Ca [cytosol] <=> CaNtNrCaCrCaCr [cytosol]
   rate = (((Kf * NtNtCaCrCaCr) * Ca) - (Kr * CaNtNrCaCrCaCr))
   with Kf = 1540 s-1.uM-1, Kr = 160000 s-1
   in cytosol
4. (bb): CaNtNrCtCt [cytosol] + Ca [cytosol] <=> CaNrCaNrCtCt [cytosol]
   rate = (((Kf * CaNtNrCtCt) * Ca) - (Kr * CaNrCaNrCtCt))
   with Kf = 32000 s-1.uM-1, Kr = 44000 s-1
   in cytosol
5. (dd): NtNtCaCtCr [cytosol] + Ca [cytosol] <=> NtNtCaCrCaCr [cytosol]
   rate = (((Kf * NtNtCaCtCr) * Ca) - (Kr * NtNtCaCrCaCr))
   with Kf = 25 s-1.uM-1, Kr = 13 s-1
   in cytosol
6. (bbb): CaNtNrCaCtCr [cytosol] + Ca [cytosol] <=> CaNrCaNrCaCtCr [cytosol]
   rate = (((Kf * CaNtNrCaCtCr) * Ca) - (Kr * CaNrCaNrCaCtCr))
   with Kf = 32000 s-1.uM-1, Kr = 44000 s-1
   in cytosol
7. (dddd): Ca [cytosol] + CaNrCaNrCaCtCr [cytosol] <=> CaNrCaNrCaCrCaCr [cytosol]
   rate = (((Kf * Ca) * CaNrCaNrCaCtCr) - (Kr * CaNrCaNrCaCrCaCr))
   with Kf = 25 s-1.uM-1, Kr = 13 s-1
   in cytosol
8. (A): ntntctct [cytosol] + Ca [cytosol] <=> Cantnrctct [cytosol]
   rate = (((Kf * ntntctct) * Ca) - (Kr * Cantnrctct))
   with Kf = 1540 s-1.uM-1, Kr = 160000 s-1
   in cytosol
9. (cc): Ca [cytosol] + CaNtNrCtCt [cytosol] <=> CaNtNrCaCtCr [cytosol]
   rate = (((Kf * Ca) * CaNtNrCtCt) - (Kr * CaNtNrCaCtCr))
   with Kf = 168 s-1.uM-1, Kr = 2600 s-1
   in cytosol
10. (a): NtNtCtCt [cytosol] + Ca [cytosol] <=> CaNtNrCtCt [cytosol]
   rate = (((Kf * NtNtCtCt) * Ca) - (Kr * CaNtNrCtCt))
   with Kf = 1540 s-1.uM-1, Kr = 160000 s-1
   in cytosol
11. (C): ntntctct [cytosol] + Ca [cytosol] <=> ntntCactcr [cytosol]
   rate = (((Kf * ntntctct) * Ca) - (Kr * ntntCactcr))
   with Kf = 168 s-1.uM-1, Kr = 2600 s-1
   in cytosol
12. (CCC): CanrCanrctct [cytosol] + Ca [cytosol] <=> CanrCanrCactcr [cytosol]
   rate = (((Kf * CanrCanrctct) * Ca) - (Kr * CanrCanrCactcr))
   with Kf = 168 s-1.uM-1, Kr = 2600 s-1
   in cytosol
13. (BB): Ca [cytosol] + Cantnrctct [cytosol] <=> CanrCanrctct [cytosol]
   rate = (((Kf * Ca) * Cantnrctct) - (Kr * CanrCanrctct))
   with Kf = 32000 s-1.uM-1, Kr = 44000 s-1
   in cytosol
14. (CC): Ca [cytosol] + Cantnrctct [cytosol] <=> CantnrCactcr [cytosol]
   rate = (((Kf * Ca) * Cantnrctct) - (Kr * CantnrCactcr))
   with Kf = 168 s-1.uM-1, Kr = 2600 s-1
   in cytosol
15. (BBB): CantnrCactcr [cytosol] + Ca [cytosol] <=> CanrCanrCactcr [cytosol]
   rate = (((Kf * CantnrCactcr) * Ca) - (Kr * CanrCanrCactcr))
   with Kf = 32000 s-1.uM-1, Kr = 44000 s-1
   in cytosol
16. (DDD): CantnrCactcr [cytosol] + Ca [cytosol] <=> CantnrCacrCacr [cytosol]
   rate = (((Kf * CantnrCactcr) * Ca) - (Kr * CantnrCacrCacr))
   with Kf = 25 s-1.uM-1, Kr = 13 s-1
   in cytosol
17. (AAA): ntntCacrCacr [cytosol] + Ca [cytosol] <=> CantnrCacrCacr [cytosol]
   rate = (((Kf * ntntCacrCacr) * Ca) - (Kr * CantnrCacrCacr))
   with Kf = 1540 s-1.uM-1, Kr = 160000 s-1
   in cytosol
18. (BBBB): CantnrCacrCacr [cytosol] + Ca [cytosol] <=> CanrCanrCacrCacr [cytosol]
   rate = (((Kf * CantnrCacrCacr) * Ca) - (Kr * CanrCanrCacrCacr))
   with Kf = 32000 s-1.uM-1, Kr = 44000 s-1
   in cytosol
19. r2: ntntCacrCacr [cytosol] <=> NtNtCaCrCaCr [cytosol]
   rate = ((Kf * ntntCacrCacr) - (Kr * NtNtCaCrCaCr))
   with Kf = 1e+06 s-1, Kr = 0 s-1
   in cytosol
20. (ccc): Ca [cytosol] + CaNrCaNrCtCt [cytosol] <=> CaNrCaNrCaCtCr [cytosol]
   rate = (((Kf * Ca) * CaNrCaNrCtCt) - (Kr * CaNrCaNrCaCtCr))
   with Kf = 168 s-1.uM-1, Kr = 2600 s-1
   in cytosol
21. EnB1 reaction: EnB1 [cytosol] + Ca [cytosol] <=> CaEnB1 [cytosol]
   rate = (((Kf * EnB1) * Ca) - (Kr * CaEnB1))
   with Kf = 87 s-1.uM-1, Kr = 35.757 s-1
   in cytosol
22. (bbbb): Ca [cytosol] + CaNtNrCaCrCaCr [cytosol] <=> CaNrCaNrCaCrCaCr [cytosol]
   rate = (((Kf * Ca) * CaNtNrCaCrCaCr) - (Kr * CaNrCaNrCaCrCaCr))
   with Kf = 32000 s-1.uM-1, Kr = 44000 s-1
   in cytosol
23. (c): NtNtCtCt [cytosol] + Ca [cytosol] <=> NtNtCaCtCr [cytosol]
   rate = (((Kf * NtNtCtCt) * Ca) - (Kr * NtNtCaCtCr))
   with Kf = 168 s-1.uM-1, Kr = 2600 s-1
   in cytosol
24. (aa): NtNtCaCtCr [cytosol] + Ca [cytosol] <=> CaNtNrCaCtCr [cytosol]
   rate = (((Kf * NtNtCaCtCr) * Ca) - (Kr * CaNtNrCaCtCr))
   with Kf = 1540 s-1.uM-1, Kr = 160000 s-1
   in cytosol
25. (AA): ntntCactcr [cytosol] + Ca [cytosol] <=> CantnrCactcr [cytosol]
   rate = (((Kf * ntntCactcr) * Ca) - (Kr * CantnrCactcr))
   with Kf = 1540 s-1.uM-1, Kr = 160000 s-1
   in cytosol
26. (DD): ntntCactcr [cytosol] + Ca [cytosol] <=> ntntCacrCacr [cytosol]
   rate = (((Kf * ntntCactcr) * Ca) - (Kr * ntntCacrCacr))
   with Kf = 25 s-1.uM-1, Kr = 13 s-1
   in cytosol
27. r0: CanrCanrCacrCacr [cytosol] <=> CaNrCaNrCaCrCaCr [cytosol]
   rate = ((Kf * CanrCanrCacrCacr) - (Kr * CaNrCaNrCaCrCaCr))
   with Kf = 1e+06 s-1, Kr = 0 s-1
   in cytosol
28. r1: CantnrCacrCacr [cytosol] <=> CaNtNrCaCrCaCr [cytosol]
   rate = ((Kf * CantnrCacrCacr) - (Kr * CaNtNrCaCrCaCr))
   with Kf = 1e+06 s-1, Kr = 0 s-1
   in cytosol
29. Ca to ATP binding: Ca [cytosol] + ATP [cytosol] <=> ATPCa [cytosol]
   rate = (((Kf * Ca) * ATP) - (Kr * ATPCa))
   with Kf = 500 s-1.uM-1, Kr = 100000 s-1
   in cytosol
30. (DDDD): CanrCanrCactcr [cytosol] + Ca [cytosol] <=> CanrCanrCacrCacr [cytosol]
   rate = (((Kf * CanrCanrCactcr) * Ca) - (Kr * CanrCanrCacrCacr))
   with Kf = 25 s-1.uM-1, Kr = 13 s-1
   in cytosol
31. Membrane Extrusion pump: Ca_extracellular [extracellular] <=> Ca [cytosol]
   modifier: pump [Membrane] (raises the rate)
   rate = - (pump * beta * krem * (Ca - Ca_rest) / adjust)
   with Ca_rest = 0.05 uM
   in Membrane
32. Cluster1_PQ1: Ca_extracellular [extracellular] <=> Ca [cytosol]
   modifier: CaChC1PQ1_Membrane [Membrane]
   rate = CaChC1PQ1_Membrane * ((344.681998627627*t+-0.13018993721904626)*(t>=0.0004952695077749704)*(t<0.0005706923691647168)) + ((842.9521442859608*t+-0.4154243436740161)*(t>=0.000576658353500232)*(t<0.0006272612659442336)) + ((919.0321361672552*t+-0.46312992541654996)*(t>=0.00062805398417729)*(t<0.0007860331721695106))
   in Membrane
33. Cluster1_PQ2: Ca_extracellular [extracellular] <=> Ca [cytosol]
   modifier: CaChC1PQ2_Membrane [Membrane]
   rate = CaChC1PQ2_Membrane * ((942.9050496565305*t+-0.47605615606760887)*(t>=0.0005935019899109803)*(t<0.0007388759157145768)) + ((858.6456903860195*t+-0.41373391246143576)*(t>=0.0007413453654855134)*(t<0.0007575514256940795))
   in Membrane
34. Cluster1_PQ3: Ca_extracellular [extracellular] <=> Ca [cytosol]
   modifier: CaChC1PQ3_Membrane [Membrane]
   rate = CaChC1PQ3_Membrane * ((726.6424774982999*t+-0.31901398653923074)*(t>=0.0004948256370282068)*(t<0.0008565762617467065))
   in Membrane
35. Cluster1_PQ4: Ca_extracellular [extracellular] <=> Ca [cytosol]
   modifier: CaChC1PQ4_Membrane [Membrane]
   rate = CaChC1PQ4_Membrane * ((934.0536724652187*t+-0.469265592537165)*(t>=0.0005832527411500108)*(t<0.0007053700887643568)) + ((581.8984366616367*t+-0.21858512062421961)*(t>=0.0007114894628955437)*(t<0.0009617716350701291))
   in Membrane
36. Cluster1_PQ6: Ca_extracellular [extracellular] <=> Ca [cytosol]
   modifier: CaChC1PQ6_Membrane [Membrane]
   rate = CaChC1PQ6_Membrane * ((936.0688721279733*t+-0.4719759627215989)*(t>=0.0006746703690783264)*(t<0.000753205078062046))
   in Membrane
37. Cluster1_PQ5: Ca_extracellular [extracellular] <=> Ca [cytosol]
   modifier: CaChC1PQ5_Membrane [Membrane]
   rate = CaChC1PQ5_Membrane * ((731.6898845310558*t+-0.3476654092399968)*(t>=0.000547080643751633)*(t<0.0006166726656797996)) + ((940.3507188527974*t+-0.47637946894168043)*(t>=0.0006179121429821977)*(t<0.0006390951368852046)) + ((966.4958132389531*t+-0.49309021505527073)*(t>=0.000639689724342552)*(t<0.000641250065690333)) + ((940.2349256397019*t+-0.47618641422838914)*(t>=0.000643413754987322)*(t<0.000763236039434842))
   in Membrane
38. Cluster1_PQ7: Ca_extracellular [extracellular] <=> Ca [cytosol]
   modifier: CaChC1PQ7_Membrane [Membrane]
   rate = CaChC1PQ7_Membrane * 0.0
   in Membrane
39. Cluster1_N1: Ca_extracellular [extracellular] <=> Ca [cytosol]
   modifier: CaChC1N1_Membrane [Membrane]
   rate = CaChC1N1_Membrane * ((726.4945031827979*t+-0.32087452188682064)*(t>=0.0004973235329058071)*(t<0.0007141608810131054))
   in Membrane
40. Cluster1_N5: Ca_extracellular [extracellular] <=> Ca [cytosol]
   modifier: CaChC1N5_Membrane [Membrane]
   rate = CaChC1N5_Membrane * ((568.374689212613*t+-0.25864465968022754)*(t>=0.0005545903892386837)*(t<0.0005576516720070568)) + ((592.368171891784*t+-0.27203241912163834)*(t>=0.0005587110095027017)*(t<0.0005596673287850879)) + ((716.8007814964511*t+-0.3420286622141582)*(t>=0.0005629464190206047)*(t<0.0005916486504954463)) + ((873.535145959632*t+-0.4348316817972382)*(t>=0.0005926698381281893)*(t<0.0006235069068958738)) + ((865.8855693143288*t+-0.4300235382601014)*(t>=0.0006241151727136964)*(t<0.0008303211488179706))
   in Membrane
41. Cluster1_R1: Ca_extracellular [extracellular] <=> Ca [cytosol]
   modifier: CaChC1R1_Membrane [Membrane]
   rate = CaChC1R1_Membrane * ((-69.77590281218797*t+0.0757591486301118)*(t>=0.0004839431086783241)*(t<0.0005049185439991626)) + ((729.2158737688472*t+-0.3281753166108069)*(t>=0.0005056856422454473)*(t<0.0008830691089940865))
   in Membrane
42. Cluster1_N2: Ca_extracellular [extracellular] <=> Ca [cytosol]
   modifier: CaChC1N2_Membrane [Membrane]
   rate = CaChC1N2_Membrane * ((914.335969248333*t+-0.4562111755512716)*(t>=0.0005748144131365999)*(t<0.0006901513260406027)) + ((871.2019684148228*t+-0.42643089137732615)*(t>=0.0006902576961973119)*(t<0.00079257106632529))
   in Membrane
43. Cluster1_N8: Ca_extracellular [extracellular] <=> Ca [cytosol]
   modifier: CaChC1N8_Membrane [Membrane]
   rate = CaChC1N8_Membrane * 0.0
   in Membrane
44. Cluster1_N7: Ca_extracellular [extracellular] <=> Ca [cytosol]
   modifier: CaChC1N7_Membrane [Membrane]
   rate = CaChC1N7_Membrane * 0.0
   in Membrane
45. Cluster1_N4: Ca_extracellular [extracellular] <=> Ca [cytosol]
   modifier: CaChC1N4_Membrane [Membrane]
   rate = CaChC1N4_Membrane * 0.0
   in Membrane
46. Cluster1_N6: Ca_extracellular [extracellular] <=> Ca [cytosol]
   modifier: CaChC1N6_Membrane [Membrane]
   rate = CaChC1N6_Membrane * 0.0
   in Membrane
47. Cluster1_N3: Ca_extracellular [extracellular] <=> Ca [cytosol]
   modifier: CaChC1N3_Membrane [Membrane]
   rate = CaChC1N3_Membrane * 0.0
   in Membrane
48. Cluster2_N3: Ca_extracellular [extracellular] <=> Ca [cytosol]
   modifier: CaChC2N3_Membrane [Membrane]
   rate = CaChC2N3_Membrane * ((399.07956681281144*t+-0.10907098494111508)*(t>=0.0004381842476877626)*(t<0.0006757114379911509)) + ((360.14900354455517*t+-0.08051061196830422)*(t>=0.0006793011880237693)*(t<0.0012300221486491241))
   in Membrane
49. Cluster2_N1: Ca_extracellular [extracellular] <=> Ca [cytosol]
   modifier: CaChC2N1_Membrane [Membrane]
   rate = CaChC2N1_Membrane * 0.0
   in Membrane
50. Cluster2_N8: Ca_extracellular [extracellular] <=> Ca [cytosol]
   modifier: CaChC2N8_Membrane [Membrane]
   rate = CaChC2N8_Membrane * 0.0
   in Membrane
51. Cluster2_N7: Ca_extracellular [extracellular] <=> Ca [cytosol]
   modifier: CaChC2N7_Membrane [Membrane]
   rate = CaChC2N7_Membrane * 0.0
   in Membrane
52. Cluster2_N4: Ca_extracellular [extracellular] <=> Ca [cytosol]
   modifier: CaChC2N4_Membrane [Membrane]
   rate = CaChC2N4_Membrane * 0.0
   in Membrane
53. Cluster2_PQ7: Ca_extracellular [extracellular] <=> Ca [cytosol]
   modifier: CaChC2PQ7_Membrane [Membrane]
   rate = CaChC2PQ7_Membrane * ((914.2248998116929*t+-0.4596198959131104)*(t>=0.0006002539754291518)*(t<0.0007876031235300789))
   in Membrane
54. Cluster2_N5: Ca_extracellular [extracellular] <=> Ca [cytosol]
   modifier: CaChC2N5_Membrane [Membrane]
   rate = CaChC2N5_Membrane * 0.0
   in Membrane
55. Cluster2_PQ5: Ca_extracellular [extracellular] <=> Ca [cytosol]
   modifier: CaChC2PQ5_Membrane [Membrane]
   rate = CaChC2PQ5_Membrane * 0.0
   in Membrane
56. Cluster2_N2: Ca_extracellular [extracellular] <=> Ca [cytosol]
   modifier: CaChC2N2_Membrane [Membrane]
   rate = CaChC2N2_Membrane * ((986.4446052969721*t+-0.5060037365783951)*(t>=0.0006532494973798628)*(t<0.0006933086615089909)) + ((479.1665408840527*t+-0.15401160862522179)*(t>=0.0006938976269901537)*(t<0.001064964200722866))
   in Membrane
57. Cluster2_PQ2: Ca_extracellular [extracellular] <=> Ca [cytosol]
   modifier: CaChC2PQ2_Membrane [Membrane]
   rate = CaChC2PQ2_Membrane * ((931.1859559136462*t+-0.4684840096786316)*(t>=0.0005888196971208146)*(t<0.0007553663181249402))
   in Membrane
58. Cluster2_PQ3: Ca_extracellular [extracellular] <=> Ca [cytosol]
   modifier: CaChC2PQ3_Membrane [Membrane]
   rate = CaChC2PQ3_Membrane * 0.0
   in Membrane
59. Cluster2_PQ1: Ca_extracellular [extracellular] <=> Ca [cytosol]
   modifier: CaChC2PQ1_Membrane [Membrane]
   rate = CaChC2PQ1_Membrane * ((699.9186182454816*t+-0.3326773114419647)*(t>=0.0005651019176354081)*(t<0.0005837585939186959)) + ((919.5130051886997*t+-0.46098161492907297)*(t>=0.0005844807827940888)*(t<0.0007687935087110633))
   in Membrane
60. Cluster2_PQ4: Ca_extracellular [extracellular] <=> Ca [cytosol]
   modifier: CaChC2PQ4_Membrane [Membrane]
   rate = CaChC2PQ4_Membrane * 0.0
   in Membrane
61. Cluster2_R1: Ca_extracellular [extracellular] <=> Ca [cytosol]
   modifier: CaChC2R1_Membrane [Membrane]
   rate = CaChC2R1_Membrane * 0.0
   in Membrane
62. Cluster2_PQ6: Ca_extracellular [extracellular] <=> Ca [cytosol]
   modifier: CaChC2PQ6_Membrane [Membrane]
   rate = CaChC2PQ6_Membrane * ((905.3960778919069*t+-0.4485528602474228)*(t>=0.0007165476425517288)*(t<0.0007464958161422431)) + ((814.4543778410551*t+-0.3802858239812944)*(t>=0.0007562806691195263)*(t<0.0007724123793730721))
   in Membrane
63. Cluster2_N6: Ca_extracellular [extracellular] <=> Ca [cytosol]
   modifier: CaChC2N6_Membrane [Membrane]
   rate = CaChC2N6_Membrane * ((-107.0202897894681*t+0.09414762879150988)*(t>=0.00048082763154105044)*(t<0.0005021114927215292)) + ((582.9006272921165*t+-0.2528731883842206)*(t>=0.0005032066237586146)*(t<0.0006256503272555863)) + ((953.6301363880531*t+-0.48483894490664387)*(t>=0.0006266562724575593)*(t<0.0007495823965402385))
   in Membrane

Parameters
d = 0.005 um; N = 1e+09 1; F = 96485.3 1; Ca_rest = 0.05 uM; Charge = 7.539e-05 1; h = 0.04 um; krem = 1500 s-1; beta = 0.089 um; adjust = 1 molecules.um-2; tmax = 0.0008125 s; A0 = 234730 1; sigma = 0.0001452 s
V0 = 0.122088 um3; CaM1_initial = 100 uM; CaM2_initial = 0 uM; deltAP = 0.02 s; q1 = 0 s; q2 = 0.02 s; mem1 = 1 1; mem2 = 1 1; rd = 0.06 uM; dC1PQ1 = 0.01 um; dC1PQ3 = 0.01 um; dC1PQ6 = 0.01 um
dC1PQ4 = 0.01 um; dC1PQ5 = 0.01 um; dC1PQ7 = 0.01 um; dC1PQ2 = 0.01 um; dC1N1 = 0.01 um; dC1N5 = 0.01 um; dC1R1 = 0.01 um; dC1N2 = 0.01 um; dC1N8 = 0.01 um; dC1N7 = 0.01 um; dC1N4 = 0.01 um; dC1N6 = 0.01 um
dC1N3 = 0.01 um; dC2N3 = 0.01 um; dC2N1 = 0.01 um; dC2N8 = 0.01 um; dC2N7 = 0.01 um; dC2N4 = 0.01 um; dC2PQ7 = 0.01 um; dC2N5 = 0.01 um; dC2PQ5 = 0.01 um; dC2N2 = 0.01 um; dC2PQ2 = 0.01 um; dC2PQ3 = 0.01 um
dC2PQ1 = 0.01 um; dC2PQ4 = 0.01 um; dC2R1 = 0.01 um; dC2PQ6 = 0.01 um; dC2N6 = 0.01 um; xC1N1 = 0.00805645 um; xC1N2 = -0.00186365 um; xC1N3 = 0.00495356 um; xC1N4 = 0.020883 um; xC1N5 = -0.00597318 um; xC1N6 = -0.00565282 um; xC1N7 = -0.00346356 um
xC1N8 = -0.0150174 um; yC1N1 = 0.0871987 um; yC1N2 = 0.0970571 um; yC1N3 = 0.122953 um; yC1N4 = 0.0975845 um; yC1N5 = 0.0865951 um; yC1N6 = 0.124139 um; yC1N7 = 0.128476 um; yC1N8 = 0.106157 um; yC1R1 = 0.0977758 um; xC1R1 = 0.000513265 um; xC2R1 = -0.00533891 um
yC2R1 = -0.12443 um; xC2N1 = -0.00612409 um; xC2N2 = -0.0206046 um; xC2N3 = -0.00055172 um; xC2N4 = 0.00130897 um; xC2N5 = -0.000398167 um; xC2N6 = -0.0136297 um; xC2N7 = -0.0166103 um; xC2N8 = 0.00558641 um; yC2N1 = -0.0964481 um; yC2N2 = -0.1026 um; yC2N3 = -0.101529 um
yC2N4 = -0.104491 um; yC2N5 = -0.0945152 um; yC2N6 = -0.106425 um; yC2N7 = -0.10087 um; yC2N8 = -0.0720378 um; xC2PQ1 = 0.0112937 um; xC2PQ2 = 0.0122538 um; xC2PQ3 = -0.00367164 um; xC2PQ4 = -0.00540511 um; xC2PQ5 = 0.00132257 um; xC2PQ6 = -0.0129833 um; xC2PQ7 = 8.91601e-06 um
yC2PQ1 = -0.123813 um; yC2PQ2 = -0.121405 um; yC2PQ3 = -0.101583 um; yC2PQ4 = -0.110384 um; yC2PQ5 = -0.0998012 um; yC2PQ6 = -0.11919 um; yC2PQ7 = -0.0999022 um; xC1PQ1 = 0.0148089 um; xC1PQ2 = 0.00735939 um; xC1PQ3 = -0.00135274 um; xC1PQ4 = -0.00744995 um; xC1PQ5 = -0.00519717 um
xC1PQ6 = 0.000326478 um; xC1PQ7 = -0.0187486 um; yC1PQ1 = 0.0832092 um; yC1PQ2 = 0.0711379 um; yC1PQ3 = 0.101029 um; yC1PQ4 = 0.0830594 um; yC1PQ5 = 0.0933778 um; yC1PQ6 = 0.107718 um; yC1PQ7 = 0.11764 um